MNXR207187: reaction in the MetaNetX namespace

Reaction: L-histidine (MNXM1107769) [side 1] + L-citrulline (MNXM1582139) [side 2] = L-histidine (MNXM1107769) [side 2] + L-citrulline (MNXM1582139) [side 1]
Mass and charge balanced. Transport between compartments.
Compounds:
- L-histidine (MNXM1107769; chebi:57595), C6H9N3O2, charge 0, SMILES [NH3+][C@@H](CC1=CNC=N1)C(=O)[O-]
- L-citrulline (MNXM1582139; vmhM:citr_L), C6H13N3O3, charge 0, SMILES NC(=O)NCCC[C@H]([NH3+])C(=O)[O-]

The same reaction in each source database:
- VMH r1671: L-citrulline [cytosol] + L-histidine [extracellular] => L-histidine [cytosol] + L-citrulline [extracellular]
